Regulon: TPP regulon
Species: Gloeobacter violaceus PCC 7421
Database: RegPrecise 3
Biological process: Thiamine biosynthesis
Effector: Thiamine pyrophosphate
Regulator family: RF00059
Regulog: TPP - Cyanobacteria
Regulator type: RNA regulatory element
Size: 1 genes in 1 operons
Method: comparative genomics reconstruction; positions are relative to the first gene's start codon

Regulated operons:
Operon thiC
  Element: GTTCACGCTGGGGGT... at -105 (score 55.5)
  thiC (gvip148): Phosphomethylpyrimidine synthase
